Organism: Lawsonia intracellularis (strain PHE/MN1-00)

Sub-pathway: CoA from (R)-pantothenate
Step 1 of 5: Type III pantothenate kinase, gene coaX (LI0090), UniProt Q1MS79, EC 2.7.1.33
  (R)-pantothenate + ATP = (R)-4'-phosphopantothenate + ADP + H(+) [RHEA:16373]
  Cofactors: NH4(+), K(+)
  Location: Cytoplasm
  Evidence for the pathway: by sequence model
Step 4 of 5: Phosphopantetheine adenylyltransferase, gene coaD (LI0282), UniProt Q1MRN8, EC 2.7.7.3
  (R)-4'-phosphopantetheine + ATP + H(+) = 3'-dephospho-CoA + diphosphate [RHEA:19801]
  Cofactors: Mg(2+)
  Location: Cytoplasm
  Function: Reversibly transfers an adenylyl group from ATP to 4'-phosphopantetheine, yielding dephospho-CoA (dPCoA) and pyrophosphate.
  Evidence for the pathway: by sequence model

Pathway: coenzyme A biosynthesis (cofactor biosynthesis) in Lawsonia intracellularis (strain PHE/MN1-00).
